A human signalling or metabolic network element (an asterisk marks a variant)

Definition:
((C1QA,C1QB,C1QC)+C1R+C1S)) -> (C2+C4) -> C3 -> (VSIG4,CR1,CR2,CR3,CR4,(C5+C6+C7+C8+C9))

Steps:
1) ((C1QA,C1QB,C1QC)+C1R+C1S)) ((C1QA, C1QB, C1QC)+C1R+C1S)) activates (C2+C4) (C2+(C4A, C4B)).
2) (C2+C4) activates C3.
3) C3 activates (VSIG4,CR1,CR2,CR3,CR4,(C5+C6+C7+C8+C9)) (VSIG4, CR1, CR2, (ITGAM+ITGB2), (ITGAX+ITGB2), (C5+C6+C7+(C8A, C8B, C8G)+C9)).

Genes:
- C1QA; complement C1q A chain (GeneID 712)
- C1QB; complement C1q B chain (GeneID 713)
- C1QC; complement C1q C chain (GeneID 714)
- C1R; complement C1r (GeneID 715)
- C1S; complement C1s (GeneID 716)
- C2; complement C2 (GeneID 717)
- C4A; complement C4A (Rodgers blood group) (GeneID 720)
- C4B; complement C4B (Chido blood group) (GeneID 721)
- C3; complement C3 (GeneID 718)
- VSIG4; V-set and immunoglobulin domain containing 4 (GeneID 11326)
- CR1; complement C3b/C4b receptor 1 (Knops blood group) (GeneID 1378)
- CR2; complement C3d receptor 2 (GeneID 1380)
- ITGAM; integrin subunit alpha M (GeneID 3684)
- ITGB2; integrin subunit beta 2 (GeneID 3689)
- ITGAX; integrin subunit alpha X (GeneID 3687)
- C5; complement C5 (GeneID 727)
- C6; complement C6 (GeneID 729)
- C7; complement C7 (GeneID 730)
- C8A; complement C8 alpha chain (GeneID 731)
- C8B; complement C8 beta chain (GeneID 732)
- C8G; complement C8 gamma chain (GeneID 733)
- C9; complement C9 (GeneID 735)

The network described above: Classical pathway of complement activation
KEGG network element N01313, Homo sapiens
Type: Reference

Network maps:
- Complement activation (viruses) (nt06136)
- Severe acute respiratory syndrome coronavirus 2 (SARS-CoV-2) (nt06171)

Pathways:
- Complement and coagulation cascades (hsa04610)

References:
- Ricklin D and Lambris JD. Complement in immune and inflammatory disorders: pathophysiological mechanisms. J Immunol 190:3831-8 (2013) doi:10.4049/jimmunol.1203487
- Bohlson SS et al. Complement, c1q, and c1q-related molecules regulate macrophage polarization. Front Immunol 5:402 (2014) doi:10.3389/fimmu.2014.00402
